MetaCyc pathway: luteolin biosynthesis

10 reactions in ModelSEED biochemistry, ordered through shared intermediates.

1. rxn01768 | flavanone,2-oxoglutarate:oxygen oxidoreductase (dehydrating) | O2 + 2-Oxoglutarate + Naringenin => H2O + CO2 + Succinate + H+ + Apigenin | EC 1.14.11.22
2. rxn42054 | unnamed reaction | O2 + Apigenin + Reduced flavin <=> H2O + H+ + Luteolin + Flavin | EC 1.14.14.82
3. rxn24347 | RXN-7650.c | NADPH + O2 + Naringenin => 2 H2O + NADP + Apigenin
4. rxn24348 | RXN-7652.c | NADPH + O2 + H+ + Naringenin => H2O + NADP + Eriodictyol | EC 1.14.13.21
5. rxn02564 | flavanone,2-oxoglutarate:oxygen oxidoreductase (dehydrating) | O2 + 2-Oxoglutarate + Eriodictyol => H2O + CO2 + Succinate + H+ + Luteolin | EC 1.14.11.22, 1.14.20.5
6. rxn24378 | RXN-7686.c | O2 + 2-Oxoglutarate + Naringenin => H2O + CO2 + Succinate + H+ + Apigenin | EC 1.14.11.22
7. rxn43950 | unnamed reaction | O2 + Naringenin + Reduced flavin <=> 2 H2O + 2 H+ + Apigenin + Flavin
8. rxn45207 | naringenin 3'-hydroxylase | O2 + Naringenin + Reduced flavin <=> H2O + H+ + Eriodictyol + Flavin
9. rxn24349 | RXN-7653.c | NADPH + O2 + Eriodictyol => 2 H2O + NADP + Luteolin
10. rxn42951 | unnamed reaction | O2 + Eriodictyol + Reduced flavin <=> 2 H2O + 2 H+ + Luteolin + Flavin | EC 1.14.19.bi

Classes: Flavone Biosynthesis; Flavonoid Biosynthesis; Phenylpropanoid Derivative Biosynthesis; Secondary Metabolite Biosynthesis